EC 3.1.4.4: phospholipase D (BRENDA) (part 9 of 23)

Activators (+) (continued):
- phorbol 12-myristate 13-acetate (activates 13fold at 0.001 mM in microglia and astrocytes); Rattus norvegicus [Brandenburg 2008]
- phorbol 12-myristate 13-acetate (phorbol ester stimulation involves proteinkinase C but not ADP-ribosylation factor proteins); Homo sapiens [Hodgkin 1999, Rumenapp 1997]
- phorbol 12-myristate 13-acetate (stimulation); Homo sapiens [Krisanaprakornkit 2008]
- phorbol ester; Homo sapiens [Knoepp 2008]
- Phorbol esters (activate isozyme PLD1beta); Homo sapiens [Wright 2008]
- phorbol-12-myristate-13-acetate (induces PLD2 activation); Homo sapiens [Koch 2009]
- phosphatidic acid (interaction of phospholipase D with the lipidic activator at the air-water interface); Streptomyces chromofuscus [El Kirat.K.; Chauvet 2004]
- phosphatidic acid (only with addition of lecithin and SDS); Arachis hypogaea [Tzur 1972]
- phosphatidic acid (the Streptomyces chromofuscus PLD seems to be dependent on presence of phosphatidic acid for activity on phospholipids); Streptomyces chromofuscus [Buxmann 2010a]
- phosphatidic acid (up to 2fold); Streptomyces chromofuscus [Yang 2003]
- phosphatidylethanolamine (activates PLD activity, leading to increased matrix metalloproteinase 9, MMP-9, activity); Cricetulus griseus [Taves 2008]
- phosphatidylethanolamine (required for maximal activity of the beta and gamma-enzymes); Arabidopsis sp. [Pappan 1999]
- phosphatidylinositol; Homo sapiens [Hodgkin 2000]
- phosphatidylinositol 3,4,5-triphosphate; Rattus norvegicus, Sus scrofa [Min 1998, Brown 1995]
- phosphatidylinositol 3,4,5-triphosphate (specifically interacts with the phox homology domain of phospholipase D1 and stimulates activity); Mus musculus [Lee 2005]
- phosphatidylinositol 3,4,5-trisphosphate (activity of PLD1 and PLD2 is highly dependent on the presence of phosphatidylinositol 4,5-bisphosphate or phosphatidylinositol 3,4,5-trisphosphate); Mammalia [Riebeling 2008]
- phosphatidylinositol 3,4,5-trisphosphate (binds to N-terminal phox consensus sequence of PLD1 and PLD2); Homo sapiens [Donaldson 2009]
- phosphatidylinositol 3,4,5-trisphosphate (increases PLD activity); Homo sapiens [Kurz 2004a]
- phosphatidylinositol 3,4,5-trisphosphate (increases activity); Homo sapiens [Kurz 2004b]
- phosphatidylinositol 4,5-bisphosphate; Homo sapiens, Rattus norvegicus, Sus scrofa, Allium sativum [Vinggaard 1995, Pappan 1999, Min 1998, Brown 1995, Okamura 1994, Khatoon 2008, Brandenburg 2014]
- phosphatidylinositol 4,5-bisphosphate (PLDbeta, PLDgamma, PLDdelta, and PLDzeta require PIP2 for activity); Arabidopsis thaliana [Hong 2009a]
- phosphatidylinositol 4,5-bisphosphate (activates); Homo sapiens [Kurz 2004a]
- phosphatidylinositol 4,5-bisphosphate (activity of PLD1 and PLD2 is highly dependent on the presence of phosphatidylinositol 4,5-bisphosphate or phosphatidylinositol 3,4,5-trisphosphate); Mammalia [Riebeling 2008]
- phosphatidylinositol 4,5-bisphosphate (binding is modulated by Ca2+); Arabidopsis sp. [Pappan 1999]
- phosphatidylinositol 4,5-bisphosphate (binds to N-terminal pleckstrin homology of PLD1 and PLD2); Homo sapiens [Donaldson 2009]
- phosphatidylinositol 4,5-bisphosphate (essential cofactor); Bos taurus [Kim 1996]
- phosphatidylinositol 4,5-bisphosphate (increases activity); Homo sapiens [Kurz 2004b]
- phosphatidylinositol 4,5-bisphosphate (only in vitro); Homo sapiens [Pappan 1999]
- phosphatidylinositol 4,5-bisphosphate (required); Arabidopsis thaliana [Qin 2006]
- phosphatidylinositol 4,5-bisphosphate (stimulation of full-length enzyme and N-terminally truncated enzyme); Rattus norvegicus [Henage 2006]
- phosphatidylinositol 4,5-bisphosphate (strong activating effect at 2-10 mM CaCl2); Brassica juncea var. juncea [Khatoon 2015]
- phosphatidylinositol 4,5-bisphosphate (the interaction of Ca2+ with PLDbetacat (PLD with a deleted regulatory C2 domain) increases the affinity of the protein for the activator phosphatidylinositol 4,5-bisphosphate. Ca2+ binding to the C2 domain stimulates phosphatidylcholine binding but inhibits phosphatidylinositol 4,5-bisphosphate); Arabidopsis thaliana [Pappan 2004]
- phosphatidylinositol phosphate; Arabidopsis sp. [Pappan 1999]
- phosphatidylinositol phosphate (only in vitro); Homo sapiens [Pappan 1999]
- phosphatidylinositol-3,4,5-trisphosphate (effective activator); Homo sapiens [Hodgkin 2000]
- phosphatidylinositol-3,4,5-trisphosphate (with partially purified enzyme, stimulation up to 5fold); Homo sapiens [Kurz 2004a]
- phosphatidylinositol-3,4-diphosphate (very effective activator); Homo sapiens [Hodgkin 2000]
- phosphatidylinositol-3,5-diphosphate (effective activator); Homo sapiens [Hodgkin 2000]
- phosphatidylinositol-3-phosphate (effective activator); Homo sapiens [Hodgkin 2000]
- phosphatidylinositol-4,5-bisphosphate; Tetrahymena pyriformis [Wang 2001a]
- phosphatidylinositol-4,5-bisphosphate (an essential cofactor for phospholipase D1 activity); Rattus norvegicus [Glitsch 2010]
- phosphatidylinositol-4,5-bisphosphate (in native myocardium, stimulation up to 2fold at 0.1 mM, accompanied by increase in diacylglycerol, with partially purified enzyme, stimulation up to 10fold at 0.1 mM); Homo sapiens [Kurz 2004a]
- phosphatidylinositol-4,5-bisphosphate (less than oleic acid, best at 0.03 mM); Arabidopsis thaliana [Wang 2001b]
- phosphatidylinositol-4,5-bisphosphate (required); Arabidopsis thaliana [Qin 2002]
- phosphatidylinositol-4,5-bisphosphate (required for PLD2 activity); Homo sapiens [Webb 2010]
- phosphatidylinositol-4,5-diphosphate (very effective activator); Homo sapiens [Hodgkin 2000]
- phosphatidylserine; Homo sapiens [Hodgkin 2000]
- phosphoinositide-4,5-bisphosphate (i.e. PIP2, phosphoinositides, particularly PIP2, another key regulator of PLD activation are required by PLDbeta, PLDgamma, PLDdelta, and PLDzeta for activity); Arabidopsis thaliana [Hong 2009a]
- polyethylene-4-laurylether (activates 2.1fold at 1.5%); Streptomyces tendae [Mander 2009]
- polyethylene-4-laurylether (relative activity: 125%); Streptomyces olivochromogenes [Simkhada 2009b]
- propanolol (only hydrolase activity); Homo sapiens [Vinggaard 1995]
- prostaglandin E1 (causes a modest elevation of PLD activity in resting platelets. prostaglandin E1-induced PLD activity is increased by 25% in the presence of Ca2+. Maximal activity at 5 micromol prostaglandin E1); Homo sapiens [Vorland 2008b]
- Protein kinase C; Homo sapiens, Sus scrofa [Hodgkin 1999, Brown 1995, Rumenapp 1997]
- Protein kinase C (activates isozyme PLD1); Homo sapiens [Donaldson 2009]
- Protein kinase C (only phorbolester activated proteinkinase C); Rattus norvegicus [Min 1998]
- protein kinase Calpha (activation of PLD1 involves N- and C-terminal PLD domains); Rattus norvegicus [Henage 2006]
- R(+)-hydroxy(dipropylamino)tetralin hydrobromide (i.e. (+)7-OH DPAT, stimulates D3 receptor-mediated PLD activity); Homo sapiens [Everett 2010]
- Rac1 (PLD activation by EGF is dependent on Rac1, and not on PKC, in Rat1 fibroblasts); Rattus norvegicus [Lee 2009b]
- Rac1 (stimulation of full-length enzyme and N-terminally truncated enzyme by GTPgammaS-loaded Rac1); Rattus norvegicus [Henage 2006]
- Rheb (Rheb binds and activates PLD1 in vitro in a GTP-dependent manner. Overexpression of the small GTPase Rheb activates PLD1 in cells by about 2.5fold in the absence of mitogenic stimulation, and the knockdown of Rheb impairs serum stimulation of PLD activation, overview); Homo sapiens [Sun 2008]
- Rho family G-proteins (RhoB or C, but not RhoA, activate PLD. The activation is irreversibly blocked by Clostridium difficile toxin B, an inhibitor for all Rho family G-proteins, or Clostridium botulinum C3 exoenzyme, a specific blocker for RhoA-C, and also by the GAP domain of p50RhoGAP, kinetics, overview); Aplysia kurodai [Kawasaki 2008]
- Rho GTPases (PLD1 and PLD2 activity is regulated by the Rho family of small GTPases); Mus musculus, Homo sapiens, Rattus norvegicus [Rudge 2009]
- Rho GTPases (activate isozyme PLD1); Homo sapiens [Donaldson 2009]
- Rho protein (small G proteins of the Rho and Arf families activate phospholipase D1. Small GTPases might be involved in the activation mechanism of TRPC3 in rat cerebellar Purkinje cells. Rho GTPases can activate phospholipase D1 through two mechanisms: direct binding to phospholipase D1 or activation of phosphatidylinositol-4,5-kinase, which triggers phosphatidylinositol-4,5-bisphosphate production, an essential cofactor for phospholipase D1 activity); Rattus norvegicus [Glitsch 2010]
- RhoA; Sus scrofa, Homo sapiens [Brown 1995, Rumenapp 1997]
- RhoA (mediates PDGF-induced PLD activation in Rat1 fibroblasts); Rattus norvegicus [Lee 2009b]
- RhoA (only in synergy with ARF1); Homo sapiens [Hodgkin 1999]
- RhoA (small G proteins ARF3 and RhoA in the presence of guanosine 5'-3-O-(thio)triphosphate); Rattus norvegicus [Min 1998]
- RhoA (stimulation of full-length enzyme and N-terminally truncated enzyme by GTPgammaS-loaded RhoA); Rattus norvegicus [Henage 2006]
- RhoA protein (recombinant D3 dopamine receptor, D2S receptor, signals to activation of phospholipase D through a complex with RhoA in HEK-293 cells); Homo sapiens [Everett 2010]
- salicylic acid (activates transphosphatidylation reaction of PLD in a dose-dependent manner); Arabidopsis thaliana [Krinke 2009]
- salicylic acid (rapid activation of isoforms PLDalpha, PLDbeta/gamma, PLDdelta); Brassica napus [Profotova 2006]
- SDS; Arachis hypogaea, Brassica napus [Tzur 1972, Novotna 1999]
- SDS (maximal activation at 1 mM); Citrus sinensis [Witt 1987]
- SDS (relative activity: 189); Streptomyces olivochromogenes [Simkhada 2009b]
- serotonin (i.e. 5-hydroxytryptamine, 5-HT, activates PLD via the 5-HT 2A receptor, leading to the generation of phosphatidic acid that promotes smooth muscle cell proliferation through activations of mammalian target of rapamycin, mTOR, S6K1 and MAPK but not the Rho or PI3-kinase/Akt signaling pathways, overview. Activation is completely blocked by ketanserin); Mus musculus, Homo sapiens [Liu 2008]
- sodium deoxycholate; Actinomadura sp., Neurospora crassa, Streptomyces chromofuscus, Bos taurus [Kokusho 1987, Chakravarti 1981, Imamura 1979, Salvador 1998]
- sodium dodecylsulfate (in molar ratio phosphatidylcholine to SDS 4.32:1); Daucus carota [Sharma 2001]
- sphingosine (only hydrolase activity); Homo sapiens [Vinggaard 1995]
- taxotere (increase in enzyme activity. Overexpression of enzyme isozymes results in inhibition of taxotere-induced apoptotic cell death, accompanied by up-regulated expression of Bcl-2 and inhibited taxotere-induced activation of procaspase 3); Homo sapiens [Cho 2007]
- thrombin; Homo sapiens [Vorland 2008b]
- thrombin (activation in a dose-dependent manner. Thrombin-induced PLD activity is dependent on autocrine stimulation); Homo sapiens [Vorland 2008a]
- thyrotropin (PLD-1, stimulation up to 2.3fold, accompanied by translocation of ADP-ribosylation factor and RhoA to the membrane fraction); Rattus norvegicus [Devlin 2000]
- TNF-alpha (stimulation in a dose-dependent manner); Homo sapiens [Sethu 2008]
- Triton X-100; Neurospora crassa, Streptomyces chromofuscus, Streptomyces hachijoensis [Chakravarti 1981, Imamura 1979, Okawa 1974]
- Triton X-100 (0.375%, 75% increase in activity); Streptomyces sp. [Simkhada 2007]
- Triton X-100 (activates 2.65fold at 1.5%); Streptomyces tendae [Mander 2009]
- Triton X-100 (greatly stimulating); Arabidopsis thaliana [Qin 2006]
- Triton X-100 (in molar ratio phosphatidylcholine to Triton X-100 2.5:1); Daucus carota [Sharma 2001]
- Triton X-100 (in the presence of 0.05-0.5% and 0.1-0.2% (wt/vol) Triton X-100, 1-palmitoyl-2-oleoyl-sn-glycero-3-phosphocholine and choline plasmalogen are efficiently hydrolyzed, respectively. Hydrolysis of lysophosphatidylcholine and choline lysoplasmalogen does not require Triton X-100, the hydrolytic activity is inhibited by more than 0.05% (wt/vol) Triton X-100); Streptomyces sp. NA684 [Matsumoto 2015]
- Triton X-100 (relative activity: 292%); Streptomyces sp. [Simkhada 2009a]
- Triton X-100 (relative activity: 429%); Streptomyces olivochromogenes [Simkhada 2009b]
- Triton X-100 (substrate-dependent activation); Actinomadura sp. [Kokusho 1987]
- Triton X-100 (up to 0.4%, inhibitory above); Rattus norvegicus [Ueda 2001]
- Triton X-100 optimal at 1.5%; Streptomyces sp. [Lim 2002]
- Tween 80 (activates 2fold at 1.5%); Streptomyces tendae [Mander 2009]
- Tween-20 (activates 2.3fold at 1.5%); Streptomyces tendae [Mander 2009]
- Tween-20 (relative activity: 257%); Streptomyces olivochromogenes [Simkhada 2009b]
- Tween-20 (relative activity: 345%); Streptomyces sp. [Simkhada 2009a]
- Tween-80 (relative activity: 249%); Streptomyces olivochromogenes [Simkhada 2009b]
- Tween-80 (relative activity: 292%); Streptomyces sp. [Simkhada 2009a]
- UDP (extracellular application of nucleotides stimulates enzyme activity and shows a sustained activation of extracellular signal-regulated kinase. Effects on enzyme and extracellular signal-regulated kinase are not additive and not coupled to DNA synthesis. Best effects are with ATP and UTP at 0.01 mM and above); Rattus norvegicus [Benitez-Rajal 2006]
- UTP (extracellular application of nucleotides stimulates enzyme activity and shows a sustained activation of extracellular signal-regulated kinase. Effects on enzyme and extracellular signal-regulated kinase are not additive and not coupled to DNA synthesis. Best effects are with ATP and UTP at 0.01 mM and above); Rattus norvegicus [Benitez-Rajal 2006]
- Vasopressin (a PLD agonist); Rattus norvegicus [Jaafar 2011]
- vitamin C (at pharmacological doses activates PLD in the lung microvascular endothelial cells through oxidative stress and activation of mitogen-activated protein kinase); Bos taurus [Varadharaj 2006]

Inhibitors (-):
- PLD activity is decreased in the presence of components required for the monooxygenase (MMO) activity (reducing system), including 100% phosphatidylcholine membranes, NADPH-cytochrome P450 reductase and NADPH. Lysophosphatidylserine recoveres the PLD activity in a concentration-dependent manner; Homo sapiens, Rattus norvegicus [Cho 2008]
- PLD activity is modified by microtubule dynamics; Nicotiana tabacum [Pejchar 2008]
- alpha-synuclein, a small cytosolic protein, does not inhibit phospholipase D; Homo sapiens [Rappley 2009]
- design, synthesis, and biological evaluation of halogenated N-(2-(4-oxo-1-phenyl-1,3,8-triazaspiro[4.5]decan-8-yl)ethyl)benzamides as inhibitors of PLD2 or dual PLD1/PLD2 inhibitors, overview; Homo sapiens [Lavieri 2010]
- dominant negative Rac1, N17Rac1, completely inhibits PLD activation by EGF, but not by PDGF. Dominant-negative RalA and Ras also abolish PLD activation by EGF; Rattus norvegicus [Lee 2009b]
- downregulation of Arf1 and cytohesin-1 by siRNA leads to reduced PLD transphosphatidylation activity, overview; Homo sapiens [El Azreq 2010]
- either intracellular injection of alpha-synuclein or extracellular application of 1-butanol, inhibitors of PLD, significantly depress the dopamine-induced Na+ current response in neurons; Aplysia kurodai [Kawasaki 2008]
- enzyme completely loses activity upon dialysis; Brassica juncea [Khatoon 2007]
- in subsidiary cell mother cells treated with butanol-1, which blocks phosphatidic acid production via PLDs, Actin filament-patch formation laterally to the inducing guard mother cell and the subsequent asymmetric division are inhibited. In these subsidiary cell mother cells, cell division plane determination, as expressed by MT preprophase band formation, is not disturbed. Exogenously applied phosphatidic acid partially relieves the butanol-1 effects on subsidiary cell mother cells. In contrast to subsidiary cell mother cells, butanol-1 does not affect the symmetric guard cell mother cell division; Zea mays [Apostolakos 2008]
- inhibition of PLD reduces the effects of surface microstructure/energy on protein kinase C, suggesting that PLD mediates the stimulatory effect of microstructured/high-energy surfaces via PKC-dependent signaling; Homo sapiens [Fang 2010]
- inhibition of PLD significantly reduces the cell motility of CCL39 cells; Cricetulus griseus [Taves 2008]
- inhibition of PLD1 by pharmacological inhibitors blocks PKD1 activation under oxidative stress; Homo sapiens [Cowell 2009]
- inhibition of the PLD product formation phosphatidic acid by adding 1-butanol significantly decreases cell spreading; inhibition of the PLD product formation phosphatidic acid by adding 1-butanol significantly decreases cell spreading; Homo sapiens [Chae 2008]
- isozyme PLD2alpha contains functional caspase 3 cleavage sites; isozymes PLD1beta and PLD2alpha contain functional caspase 3 cleavage sites and identify the critical aspartate residues within PLD1beta that affect its activation by phorbol esters and attenuate phosphatidylcholine hydrolysis during apoptosis; Homo sapiens [Wright 2008]
- n-butanol completely blocks the migration of NBT-II cells on collagen-coated substrates and disturbes the characteristic localization of actin along edge of lamellipodia; Rattus norvegicus [Nagasaki 2008]
- no inhibition by 2-butanol; Homo sapiens, Mus musculus [Idkowiak-Baldys 2009, Yoon 2009]
- no inhibition by tert-butanol; no inhibition by tert-butanol; no inhibition by tert-butanol; Nicotiana tabacum [Pleskot 2010]
- no inhibiton by EDTA; Brassica oleracea [Tanaka 2013]
- overview on inhibitory compounds and mechanism; Mammalia [Exton 2000]
- phosphatidic acid by itself has no effect on PEPC phosphorylation, but when combined with n-butanol, phosphatidic acid reverses the inhibitory effect of this compound; Sorghum bicolor [Monreal 2010]
- phospholipase D2 immobilized covalently on CNBr-activated Sepharose expresses 10% of the activity of the soluble enzyme, the enzyme immobilized by binding on to anti-PLD2 IgG-Sepharose show 38% of the activity of the soluble enzyme; Brassica oleracea [Younus 2004]
- the inhibition of PLD-mediated phosphatidic acid production by n-butanol selectively blocks the secretion of von Willebrand factor, but not that of tPA; Homo sapiens [Disse 2009]
- the silica-induced phospholipase D activity is partially attenuated by the pretreatment with U73122, genistein, PD 98056 and mepacrine; Rattus norvegicus [Ahn 2005]
- treatment with iso-, sec- or tert-butanol has no effect on silymarin production; Silybum marianum [Madrid 2010]

References:
[Witt 1987] Witt, W.; Yelenosky, G.; Mayer, R.T. Purification of phospholipase D from citrus callus tissue (1987), Arch. Biochem. Biophys., 259, 164-170.
[Kokusho 1987] Kokusho, Y.; Kato, S.; Machida, H.; Iwasaki, S. Purification and properties of phospholipase D from Actinomadura sp.strain no.362 (1987), Agric. Biol. Chem., 51, 2515-2524.
[Chakravarti 1981] Chakravarti, D.N.; Chakravarti, B.; Chakrabarti, P. Studies on phospholipase activities in Neurospora crassa conidia (1981), Arch. Biochem. Biophys., 206, 392-402.
[Imamura 1979] Imamura, S.; Horiuti, Y. Purification of Streptomyces chromofuscus phospholipase D by hydrophobic affinity chromatography on palmitoyl cellulose (1979), J. Biochem., 85, 79-95.
[Okawa 1974] Okawa, Y.; Yamaguchi, T. Studies on phospholipases from Streptomyces (1974), J. Biochem., 78, 363-372.
[Tzur 1972] Tzur, R.; Shapiro, B. Purification of phospholipase D from peanuts (1972), Biochim. Biophys. Acta, 280, 290-296.
[Hodgkin 1999] Hodgkin, M.N.; Clark, J.M.; Rose, S.; Saqib, K.; Wakelam, M.J. Characterization of the regulation of phospholipase D activity in the detergent-insoluble fraction of HL60 cells by protein kinase C and small G-proteins (1999), Biochem. J., 339, 87-93.
[Vinggaard 1995] Vinggaard, A.M.; Hansen, H.S. Characterization and partial purification of phospholipase D from human placenta (1995), Biochim. Biophys. Acta, 1258, 169-176.
[Pappan 1999] Pappan, K.; Wang, X. Molecular and biochemical properties and physiological roles of plant phospholipase D (1999), Biochim. Biophys. Acta, 1439, 151-166.
[Min 1998] Min, D.S.; Park, S.K.; Exton, J.H. Characterization of a rat brain phospholipase D isozyme (1998), J. Biol. Chem., 273, 7044-7051.
[Brown 1995] Brown, H.A.; Gutowski, S.; Kahn, R.A.; Sternweis, P.C. Partial purification and characterization of Arf-sensitive phospholipase D from porcine brain (1995), J. Biol. Chem., 270, 14935-14943.
[Okamura 1994] Okamura, S.; Yamashita, S. Purification and characterization of phosphatidylcholine phospholipase D from pig lung (1994), J. Biol. Chem., 269, 31207-31213.
[Kim 1996] Kim, J.H.; Suh, Y.J.; Lee, T.G.; Kim, Y.; Bae, S.S.; Kim, M.J.; Lambeth, J.D.; Suh, P.G.; Ryu, S.H. Inhibition of phospholipase D by a protein factor from bovine brain cytosol. Partial purification and characterization of the inhibition mechanism (1996), J. Biol. Chem., 271, 25213-25219.
[Rumenapp 1997] Rumenapp, U.; Schmidt, M.; Wahn, F.; Tapp, E.; Grannass, A.; Jakobs, K.H. Characteristics of protein-kinase-C- and ADP-ribosylation-factor-stimulated phospholipase D activities in human embryonic kidney cells (1997), Eur. J. Biochem., 248, 407-414.
[Salvador 1998] Salvador, G.A.; Giusto, N.M. Characterization of phospholipase D activity in bovine photoreceptor membranes (1998), Lipids, 33, 853-860.
[Novotna 1999] Novotna, Z.; Kas, J.; Daussant, J.; Sajdok, J.; Valentova, O. Purification and characterisation of rape seed phospholipase D (1999), Plant Physiol. Biochem., 37, 531-537.
[Exton 2000] Exton, J.H. Phospholipase D (2000), Ann. N. Y. Acad. Sci., 905, 61-68.
[Ueda 2001] Ueda, N.; Liu, Q.; Yamanaka, K. Marked activation of the N-acylphosphatidylethanolamine-hydrolyzing phosphodiesterase by divalent cations (2001), Biochim. Biophys. Acta, 1532, 121-127.
[Hodgkin 2000] Hodgkin, M.N.; Masson, M.R.; Powner, D.; Saqib, K.M.; Ponting, C.P.; Wakelam, M.J.O. Phospholipase D regulation and localization is dependent upon a phosphatidylinositol 4,5-bisphosphate-specific PH domain (2000), Curr. Biol., 10, 43-46.
[Wang 2001a] Wang, S.; Banno, Y.; Nakashima, S.; Nozawa, Y. Enzymatic characterization of phospholipase D of protozoan Tetrahymena cells (2001), J. Eukaryot. Microbiol., 48, 194-201.
[Lim 2002] Lim, S.K.; Choi, J.W.; Chung, M.H.; Lee, E.T.; Khang, Y.H.; Kim, S.D.; Nam, D.H. Production and characterization of extracellular phospholipase D from Streptomyces sp. YU100 (2002), J. Microbiol. Biotechnol., 12, 189-195.
[Kurz 2004a] Kurz, T.; Kemken, D.; Mier, K.; Weber, I.; Richardt, G. Human cardiac phospholipase D activity is tightly controlled by phosphatidylinositol 4,5-bisphosphate (2004), J. Mol. Cell. Cardiol., 36, 225-232.
[Devlin 2000] Devlin, M.A.; Das, S.; Singh, I.; Bourgoin, S.; Brindley, D.N.; Ginsberg, J. The characterization of phospholipase D in FRTL-5 thyroid cells (2000), Mol. Cell. Endocrinol., 167, 107-115.
[Wang 2001b] Wang, C.; Wang, X. A novel phospholipase D of Arabidopsis that is activated by oleic acid and associated with the plasma membrane (2001), Plant Physiol., 127, 1102-1112.
[Qin 2002] Qin, C.; Wang, X. The Arabidopsis phospholipase D family. Characterization of a calcium-independent and phosphatidylcholine-selective PLD zeta 1 with distinct regulatory domains (2002), Plant Physiol., 128, 1057-1068.
[Sharma 2001] Sharma, S.; Gupta, M.N. Purification of phospholipase D from Dacus carota by three-phase partitioning and its characterization (2001), Protein Expr. Purif., 21, 310-316.
[Yang 2003] Yang, H.; Roberts, M.F. Phosphohydrolase and transphosphatidylation reactions of two Streptomyces phospholipase D enzymes: Covalent versus noncovalent catalysis (2003), Protein Sci., 12, 2087-2098.
[El Kirat.K.; Chauvet 2004] El Kirat.K.; Chauvet, J.P.; Roux, B.; Besson, F. Streptomyces chromofuscus phospholipase D interaction with lipidic activators at the air-water interface (2004), Biochim. Biophys. Acta, 1661, 144-153.
[Younus 2004] Younus, H.; Rajcani, J.; Ulbrich-Hofmann, R.; Saleemuddin, M. Behaviour of a recombinant cabbage (Brassica oleracea) phospholipase D immobilized on CNBr-activated and antibody supports (2004), Biotechnol. Appl. Biochem., 40, 95-99.
[Varadharaj 2006] Varadharaj, S.; Steinhour, E.; Hunter, M.G.; Watkins, T.; Baran, C.P.; Magalang, U.; Kuppusamy, P.; Zweier, J.L.; Marsh, C.B.; Natarajan, V.; Parinandi, N.L. Vitamin C-induced activation of phospholipase D in lung microvascular endothelial cells: Regulation by MAP kinases (2006), Cell. Signal., 18, 1396-1407.
[Pappan 2004] Pappan, K.; Zheng, L.; Krishnamoorthi, R.; Wang, X. Evidence for and characterization of Ca2+ binding to the catalytic region of Arabidopsis thaliana phospholipase Dbeta (2004), J. Biol. Chem., 279, 47833-47839.
[Henage 2006] Henage, L.G.; Exton, J.H.; Brown, H.A. Kinetic analysis of a mammalian phospholipase D: Allosteric modulation by monomeric GTPases, protein kinase C, and polyphosphoinositides (2006), J. Biol. Chem., 281, 3408-3417.
[Lee 2005] Lee, J.S.; Kim, J.H.; Jang, I.H.; Kim, H.S.; Han, J.M.; Kazlauskas, A.; Yagisawa, H.; Suh, P.G.; Ryu, S.H. Phosphatidylinositol (3,4,5)-triphosphate specifically interacts with the phox homology domain of phospholipase D1 and stimulates its activity (2005), J. Cell Sci., 118, 4405-4413.
[Kurz 2004b] Kurz, T.; Kemken, D.; Mier, K.; Weber, I.; Richardt, G. Human cardiac phospholipase D activity is tightly controlled by phosphatidylinositol 4,5-bisphosphate (2004), J. Mol. Cell. Cardiol., 36, 207-211.
[Ahn 2005] Ahn, E.K.; Lim, O.K.; Nam, H.Y.; Kim, H.J.; Chung, N.; Bae, G.N.; Lim, Y. Silica induced phospholipase D (PLD) activation in Rat2 fibroblasts (2005), J. Toxicol. Public Health, 21, 291-295.
[Benitez-Rajal 2006] Benitez-Rajal, J.; Lorite, M.J.; Burt, A.D.; Day, C.P.; Thompson, M.G. Phospholipase D and extracellular signal-regulated kinase in hepatic stellate cells: effects of platelet-derived growth factor and extracellular nucleotides (2006), Am. J. Physiol. Gastrointest. Liver Physiol., 291, G977-G986.
[Simkhada 2007] Simkhada, J.R.; Cho, S.S.; Lee, H.J.; Yoo, J.C. Purification and biochemical properties of phospholipase D (PLD57) produced by Streptomyces sp. CS-57 (2007), Arch. Pharm. Res., 30, 1302-1308.
[Qin 2006] Qin, C.; Li, M.; Qin, W.; Bahn, S.C.; Wang, C.; Wang, X. Expression and characterization of Arabidopsis phospholipase Dgamma 2 (2006), Biochim. Biophys. Acta, 1761, 1450-1458.
[Cho 2007] Cho, J.H.; Hong, S.K.; Kim, E.Y.; Park, S.Y.; Park, C.H.; Kim, J.M.; Kwon, O.J.; Kwon, S.J.; Lee, K.S.; Han, J.S. Overexpression of phospholipase D suppresses taxotere-induced cell death in stomach cancer cells (2007), Biochim. Biophys. Acta, 1783, 912-923.
[Krisanaprakornkit 2008] Krisanaprakornkit, S.; Chotjumlong, P.; Kongtawelert, P.; Reutrakul, V. Involvement of phospholipase D in regulating expression of anti-microbial peptide human beta-defensin-2 (2008), Int. Immunol., 20, 21-29.
[Khatoon 2007] Khatoon, H.; Talat, S.; Younus, H. Identification and partial characterization of a highly active and stable phospholipase D from Brassica juncea seeds (2007), Int. J. Biol. Macromol., 40, 232-236.
[Profotova 2006] Profotova, B.; Burketova, L.; Novotna, Z.; Martinec, J.; Valentova, O. Involvement of phospholipases C and D in early response to SAR and ISR inducers in Brassica napus plants (2006), Plant Physiol. Biochem., 44, 143-151.
[Cho 2008] Cho, E.Y.; Yun, C.H.; Chae, H.Z.; Chae, H.J.; Ahn, T. Lysophosphatidylserine-induced functional switch of human cytochrome P450 1A2 and 2E1 from monooxygenase to phospholipase D (2008), Biochem. Biophys. Res. Commun., 376, 584-589.
[Simkhada 2009a] Simkhada, J.R.; Lee, H.J.; Jang, S.Y.; Kim, J.H.; Lee, H.C.; Sohng, J.K.; Yoo, J.C. A novel low molecular weight phospholipase D from Streptomyces sp. CS684 (2009), Biores. Technol., 100, 1388-1393.
[Simkhada 2009b] Simkhada, J.R.; Lee, H.J.; Jang, S.Y.; Cho, S.S.; Park, E.J.; Sohng, J.K.; Yoo, J.C. A novel alkalo- and thermostable phospholipase D from Streptomyces olivochromogenes (2009), Biotechnol. Lett., 31, 429-435.
[Disse 2009] Disse, J.; Vitale, N.; Bader, M.F.; Gerke, V. Phospholipase D1 is specifically required for regulated secretion of von Willebrand factor from endothelial cells (2009), Blood, 113, 973-980.
[Apostolakos 2008] Apostolakos, P.; Panteris, E.; Galatis, B. The involvement of phospholipases C and D in the asymmetric division of subsidiary cell mother cells of Zea mays (2008), Cell Motil. Cytoskeleton, 65, 863-875.
[Nagasaki 2008] Nagasaki, A.; Inotsume, K.; Kanada, M.; Uyeda, T.Q. Phospholipase D is essential for keratocyte-like migration of NBT-II cells (2008), Cell Struct. Funct., 33, 27-33.
[Khatoon 2008] Khatoon, H.; Talat, S.; Younus, H. Phospholipase D from Allium sativum bulbs: A highly active and thermal stable enzyme (2008), Int. J. Biol. Macromol., 42, 380-385.
[Sethu 2008] Sethu, S.; Mendez-Corao, G.; Melendez, A.J. Phospholipase D1 plays a key role in TNF-alpha signaling (2008), J. Immunol., 180, 6027-6034.
[Chae 2008] Chae, Y.C.; Kim, J.H.; Kim, K.L.; Kim, H.W.; Lee, H.Y.; Heo, W.D.; Meyer, T.; Suh, P.G.; Ryu, S.H. Phospholipase D activity regulates integrin-mediated cell spreading and migration by inducing GTP-Rac translocation to the plasma membrane (2008), Mol. Biol. Cell, 19, 3111-3123.
[Krinke 2009] Krinke, O.; Flemr, M.; Vergnolle, C.; Collin, S.; Renou, J.P.; Taconnat, L.; Yu, A.; Burketova, L.; Valentova, O.; Zachowski, A.; Ruelland, E. Phospholipase D activation is an early component of the salicylic acid signaling pathway in Arabidopsis thaliana cell suspensions (2009), Plant Physiol., 150, 424-436.
[Vorland 2008a] Vorland, M.; Holmsen, H. Phospholipase D in human platelets: presence of isoenzymes and participation of autocrine stimulation during thrombin activation (2008), Platelets, 19, 211-224.
[Vorland 2008b] Vorland, M.; Holmsen, H. Phospholipase D activity in human platelets is inhibited by protein kinase A, involving inhibition of phospholipase D1 translocation (2008), Platelets, 19, 300-307.
[Monreal 2010] Monreal, J.A.; Lopez-Baena, F.J.; Vidal, J.; Echevarria, C.; Garcia-Maurino, S. Involvement of phospholipase D and phosphatidic acid in the light-dependent up-regulation of sorghum leaf phosphoenolpyruvate carboxylase-kinase (2010), J. Exp. Bot., 61, 2819-2827.
[Liu 2008] Liu, Y.; Fanburg, B.L. Phospholipase D signaling in serotonin-induced mitogenesis of pulmonary artery smooth muscle cells (2008), Am. J. Physiol. Lung Cell Mol. Physiol., 295, L471-L478.
[Taves 2008] Taves, J.; Rastedt, D.; Canine, J.; Mork, D.; Wallert, M.A.; Provost, J.J. Sodium hydrogen exchanger and phospholipase D are required for alpha1-adrenergic receptor stimulation of metalloproteinase-9 and cellular invasion in CCL39 fibroblasts (2008), Arch. Biochem. Biophys., 477, 60-66.
[Mander 2009] Mander, P.; Simkhada, J.R.; Cho, S.S.; Park, S.J.; Choi, H.S.; Lee, H.C.; Sohng, J.K.; Yoo, J.C. A novel Ca2+-dependent phospholipase D from Streptomyces tendae, possessing only hydrolytic activity (2009), Arch. Pharm. Res., 32, 1461-1467.
[Wright 2008] Wright, M.H.; Farquhar, M.J.; Aletrari, M.O.; Ladds, G.; Hodgkin, M.N. Identification of caspase 3 motifs and critical aspartate residues in human phospholipase D1beta and phospholipase D2alpha (2008), Biochem. Biophys. Res. Commun., 369, 478-484.
[Rappley 2009] Rappley, I.; Gitler, A.D.; Selvy, P.E.; LaVoie, M.J.; Levy, B.D.; Brown, H.A.; Lindquist, S.; Selkoe, D.J. Evidence that alpha-synuclein does not inhibit phospholipase D (2009), Biochemistry, 48, 1077-1083.
[Riebeling 2008] Riebeling, C.; Bourgoin, S.; Shields, D. Caspase cleavage of phospholipase D1 in vitro alters its regulation and reveals a novel property of the loop region (2008), Biochim. Biophys. Acta, 1781, 376-382.
[Donaldson 2009] Donaldson, J.G. Phospholipase D in endocytosis and endosomal recycling pathways (2009), Biochim. Biophys. Acta, 1791, 845-849.
[Rudge 2009] Rudge, S.A.; Wakelam, M.J. Inter-regulatory dynamics of phospholipase D and the actin cytoskeleton (2009), Biochim. Biophys. Acta, 1791, 856-861.
[Lee 2009b] Lee, C.S.; Kim, K.L.; Jang, J.H.; Choi, Y.S.; Suh, P.G.; Ryu, S.H. The roles of phospholipase D in EGFR signaling (2009), Biochim. Biophys. Acta, 1791, 862-868.
[Pejchar 2008] Pejchar, P.; Pleskot, R.; Schwarzerova, K.; Martinec, J.; Valentova, O.; Novotna, Z. Aluminum ions inhibit phospholipase D in a microtubule-dependent manner (2008), Cell Biol. Int., 32, 554-556.
[Buxmann 2010a] Buxmann, W.; Bindrich, U.; Heinz, V.; Knorr, D.; Franke, K. Influencing emulsifying properties of egg yolk by enzymatic modification by phospholipase D from Streptomyces chromofuscus Part 1: technological properties of incubated egg yolk (2010), Colloids Surf. B Biointerfaces, 76, 186-191.
[Glitsch 2010] Glitsch, M.D. Activation of native TRPC3 cation channels by phospholipase D (2010), FASEB J., 24, 318-325.
[Idkowiak-Baldys 2009] Idkowiak-Baldys, J.; Baldys, A.; Raymond, J.R.; Hannun, Y.A. Sustained receptor stimulation leads to sequestration of recycling endosomes in a classical protein kinase C- and phospholipase D-dependent manner (2009), J. Biol. Chem., 284, 22322-22331.
[Fang 2010] Fang, M.; Olivares-Navarrete, R.; Wieland, M.; Cochran, D.L.; Boyan, B.D.; Schwartz, Z. The role of phospholipase D in osteoblast response to titanium surface microstructure (2010), J. Biomed. Mater. Res. A, 93, 897-909.
[Cowell 2009] Cowell, C.F.; Doeppler, H.; Yan, I.K.; Hausser, A.; Umezawa, Y.; Storz, P. Mitochondrial diacylglycerol initiates protein-kinase D1-mediated ROS signaling (2009), J. Cell Sci., 122, 919-928.
[Madrid 2010] Madrid, E.; Corchete, P. Silymarin secretion and its elicitation by methyl jasmonate in cell cultures of Silybum marianum is mediated by phospholipase D-phosphatidic acid (2010), J. Exp. Bot., 61, 747-754.
[El Azreq 2010] El Azreq, M.A.; Garceau, V.; Harbour, D.; Pivot-Pajot, C.; Bourgoin, S.G. Cytohesin-1 regulates the Arf6-phospholipase D signaling axis in human neutrophils: impact on superoxide anion production and secretion (2010), J. Immunol., 184, 637-649.
[Koch 2009] Koch, T.; Seifert, A.; Wu, D.F.; Rankovic, M.; Kraus, J.; Boerner, C.; Brandenburg, L.O.; Schroeder, H.; Hoellt, V. mu-opioid receptor-stimulated synthesis of reactive oxygen species is mediated via phospholipase D2 (2009), J. Neurochem., 110, 1288-1296.
[Everett 2010] Everett, P.B.; Senogles, S.E. D3 dopamine receptor signals to activation of phospholipase D through a complex with Rho (2010), J. Neurochem., 112, 963-971.
[Webb 2010] Webb, L.M.; Arnholt, A.T.; Venable, M.E. Phospholipase D modulation by ceramide in senescence (2010), Mol. Cell. Biochem., 337, 153-158.
[Yoon 2009] Yoon, S.H.; Min, d.o..S.; Bae, Y.S. Over-expression of phospholipase D isozymes down-regulates protein kinase CKII activity via proteasome-dependent CKIIbeta degradation in NIH3T3 cells (2009), Mol. Cells, 27, 299-305.
[Knoepp 2008] Knoepp, S.M.; Chahal, M.S.; Xie, Y.; Zhang, Z.; Brauner, D.J.; Hallman, M.A.; Robinson, S.A.; Han, S.; Imai, M.; Tomlinson, S.; Meier, K.E. Effects of active and inactive phospholipase D2 on signal transduction, adhesion, migration, invasion, and metastasis in EL4 lymphoma cells (2008), Mol. Pharmacol., 74, 574-584.
[Kawasaki 2008] Kawasaki, S.; Watanabe, S.; Kimura, S.; Fujita, R.; Ochiai, J.; Sasaki, K. Regulation of dopamine-induced Na+ current response by small G-protein RhoB or C and phospholipase D in Aplysia neurons (2008), Neurosci. Res., 60, 147-155.
[Brandenburg 2008] Brandenburg, L.O.; Konrad, M.; Wruck, C.; Koch, T.; Pufe, T.; Lucius, R. Involvement of formyl-peptide-receptor-like-1 and phospholipase D in the internalization and signal transduction of amyloid beta 1-42 in glial cells (2008), Neuroscience, 156, 266-276.
[Hong 2009a] Hong, Y.; Zhang, W.; Wang, X. Phospholipase D and phosphatidic acid signalling in plant response to drought and salinity (2009), Plant Cell Environ., 33, 627-635.
[Pleskot 2010] Pleskot, R.; Potocky, M.; Pejchar, P.; Linek, J.; Bezvoda, R.; Martinec, J.; Valentova, O.; Novotna, Z.; Zarsky, V. Mutual regulation of plant phospholipase D and the actin cytoskeleton (2010), Plant J., 62, 494-507.
[Sun 2008] Sun, Y.; Fang, Y.; Yoon, M.S.; Zhang, C.; Roccio, M.; Zwartkruis, F.J.; Armstrong, M.; Brown, H.A.; Chen, J. Phospholipase D1 is an effector of Rheb in the mTOR pathway (2008), Proc. Natl. Acad. Sci. USA, 105, 8286-8291.
[Jaafar 2011] Jaafar, R.; Zeiller, C.; Pirola, L.; Di Grazia, A.; Naro, F.; Vidal, H.; Lefai, E.; Nemoz, G. Phospholipase D regulates myogenic differentiation through the activation of both mTORC1 and mTORC2 complexes (2011), J. Biol. Chem., 286, 22609-22621.
[Lavieri 2010] Lavieri, R.R.; Scott, S.A.; Selvy, P.E.; Kim, K.; Jadhav, S.; Morrison, R.D.; Daniels, J.S.; Brown, H.A.; Lindsley, C.W. Design, synthesis, and biological evaluation of halogenated N-(2-(4-oxo-1-phenyl-1,3,8-triazaspiro[4.5]decan-8-yl)ethyl)benzamides: discovery of an isoform-selective small molecule phospholipase D2 inhibitor (2010), J. Med. Chem., 53, 6706-6719.
[Tanaka 2013] Tanaka, T.; Kida, T.; Imai, H.; Morishige, J.; Yamashita, R.; Matsuoka, H.; Uozumi, S.; Satouchi, K.; Nagano, M.; Tokumura, A. Identification of a sphingolipid-specific phospholipase D activity associated with the generation of phytoceramide-1-phosphate in cabbage leaves (2013), FEBS J., 280, 3797-3809.
[Brandenburg 2014] Brandenburg, L.O.; Pufe, T.; Koch, T. Role of phospholipase d in G-protein coupled receptor function (2014), Membranes, 4, 302-318.
[Matsumoto 2015] Matsumoto, Y.; Sugimori, D. Substrate recognition mechanism of Streptomyces phospholipase D and enzymatic measurement of plasmalogen (2015), J. Biosci. Bioeng., 120, 372-379 .
[Khatoon 2015] Khatoon, H.; Mansfeld, J.; Schierhorn, A.; Ulbrich-Hofmann, R. Purification, sequencing and characterization of phospholipase D from Indian mustard seeds (2015), Phytochemistry, 117, 65-75 .